# rpoB to rpoC operon

Organism: Bacillus subtilis 168
Source: SubtiWiki

Genes in order:
1. rpoB (BSU_01070): RNA polymerase beta subunit
2. rpoC (BSU_01080): RNA polymerase beta' subunit

Sigma factor: sigA
Negative regulation: stringent response
